Candidate Homo sapiens genes, from OCR of the figure and alias matching: AMFR, VCP, CRX, TSC2

Caption: Model of a symbiotic cnidarian cell representing putative phosphorylation‐mediated regulation of the KEGG terms “PLD signalling pathway” and “protein processing in ER.” For each differentially phosphorylated protein, the phosphosite is represented in a circle as phosphorylated (yellow) or dephosphorylated (grey) in symbiotic versus aposymbiotic Aiptasia. For the sake of completeness, the model includes additional proteins that belong to the two pathways. Bold font indicates proteins that were measured but not differentially abundant. The colored font represents upregulation (red) and downregulation (green) of protein abundance in symbiosis
Paper: Evidence for a role of protein phosphorylation in the maintenance of the cnidarian–algal symbiosis. Fabia Simona, et al. Mol Ecol. 2019 Dec;28(24):5373-5386. PMC6972648, F5
Pathway figure: Evidence for a role of protein phosphorylation in the maintenance of the cnidarian–algal symbiosis
